Pathway figure: Shh activates the PI3K/AKT and INSM1 signaling pathways to stabilize and prevent N-myc from entering the proteasomal degradation pathway
Paper: Insulinoma-associated-1: From neuroendocrine tumor marker to cancer therapeutics. Chiachen Chen, et al. Mol Cancer Res. :molcanres.0286.2019. PMC6677617, Figure 4
Text mining of the figure suggests these Homo sapiens genes: ASCL1, INSM1, SHH, GSK3B

Caption: N-myc and Ascl1 bind to the E2-box of the INSM1 promoter for activation of INSM1 protein expression (). Shh activates PI3K/AKT and N-myc via INSM1-mediated activation of MEK/ERK1/2, which phosphorylates N-myc (Ser-54) for stabilization. PI3K/AKT phosphorylates GSK3β and blocks N-myc (Thr-50) phosphorylation to prevent further PP2A-mediated removal of pSer54 for entering the proteasomal degradation pathway. N-myc and INSM1 form a positive feedback loop to promote neuroendocrine tumor cell growth and transformation.
